Pathway figure: Integrin signaling in MSC-derived lineage differentiation
Paper: Integrin signaling pathways in mesenchymal stem cells. Dafina Najwa Mohd Arizam, et al. Stem Cell Res Ther. 2025;16(NA). PMC12395929, F1
Automatic matches of the figure's words to Homo sapiens gene names (unchecked): SRC, ADIPOQ, CEBPA
Automatic matches of the figure's words to Mus musculus gene names (unchecked): Src, Il1, Adipoq, Cebpa

Caption: Integrin signaling in MSC-derived lineage differentiation. The activation of integrin regulates a distinct downstream signaling pathway and influences the activity of MSC-derived lineages. In adipocytes, the activation of integrin signaling suppresses FAK production and regulates the Wnt-/β-catenin pathway, and as a result, the adipogenic markers (AP2, AdipoQ, and CEBPα) are downregulated. In chondrocytes, the interaction of TGF-β1 and integrin leads to the activation of Src, and triggers the MAPK-ERK pathways. This activation promotes inflammatory responses, besides regulating cell proliferation and differentiation. In osteoblasts, integrin activation triggers both the Wnt-/β-catenin and FAK/ERK pathways, which subsequently promote bone mineralization and osteogenic differentiation, respectively. Created with BioRender.com
